EC 6.1.1.26: pyrrolysine-tRNAPyl ligase (BRENDA) (part 2 of 2)
Reaction: ATP + L-pyrrolysine + tRNAPyl = AMP + diphosphate + L-pyrrolysyl-tRNAPyl

Yanagisawa, T.; Ishii, R.; Fukunaga, R.; Kobayashi, T.; Sakamoto, K.; Yokoyama, S. Multistep engineering of pyrrolysyl-tRNA synthetase to genetically encode N(epsilon)-(o-azidobenzyloxycarbonyl) lysine for site-specific protein modification (2008), Chem. Biol., 15, 1187-1197.
Organisms: Methanosarcina mazei, Methanosarcina mazei DSM 3647
Protein: pylS (Q8PWY1) [Methanosarcina mazei, Methanosarcina mazei DSM 3647]
Substrates and products: ATP + Nepsilon-(N-methylanthraniloyl)-L-lysine + tRNAPyl -> AMP + diphosphate + Nepsilon-(N-methylanthraniloyl)-L-lysyl-tRNAPyl [Methanosarcina mazei, Methanosarcina mazei DSM 3647]; ATP + Nepsilon-(tert-butyloxycarbonyl)-L-lysine + tRNAPyl -> AMP + diphosphate + Nepsilon-(tert-butyloxycarbonyl)-L-lysyl-tRNAPyl [Methanosarcina mazei, Methanosarcina mazei DSM 3647]; ATP + Nepsilon-allyloxycarbonyl-L-lysine + tRNAPyl -> AMP + diphosphate + Nepsilon-allyloxycarbonyl-L-lysyl-tRNAPyl [Methanosarcina mazei, Methanosarcina mazei DSM 3647]; ATP + Nepsilon-benzyloxycarbonyl-L-lysine + tRNAPyl -> AMP + diphosphate + Nepsilon-benzyloxycarbonyl-L-lysine-tRNAPyl [Methanosarcina mazei, Methanosarcina mazei DSM 3647]; ATP + Nepsilon-nicotinoyl-L-lysine + tRNAPyl -> AMP + diphosphate + Nepsilon-nicotinoyl-L-lysyl-tRNAPyl [Methanosarcina mazei]; Nepsilon-(p-azidobenzoyl)-L-lysine, Nepsilon-biotinyl-L-lysine, and Nepsilon-(9-fluorenylmethoxycarbonyl)-L-lysine, which have even larger substituents at the N3-carbonyl group, are not detectably esterified to tRNAPyl. The enzyme exhibits no ligation activity for lysine derivatives without the Nepsilon-carbonyl group, such as Nepsilon-methyl-L-lysine, Nepsilon-dimethyl-L-lysine, Nepsilon-trimethyl-L-lysine, Nepsilon-isopropyl-L-lysine, Nepsilon-dansyl-L-lysine, Nepsilon-(o,p-dinitrophenyl)-L-lysine, Nepsilon-(p-toluenesulfonyl)-L-lysine, and Nepsilon-(DL-2-amino-2-carboxyethyl)-L-lysine, regardless of the size of the Nepsilon-substituent [Methanosarcina mazei, Methanosarcina mazei DSM 3647]
Variants: Y306/Y384F (together with tRNAPyl the mutant enzyme provides a good yield of the in vivo amber-suppression product containing Nepsilon-benzyloxycarbonyl-L-lysine) [Methanosarcina mazei]; Y306A (mutation of PylRS drastically increases the in vitro aminoacylation activity for Nepsilon-benzyloxycarbonyl-L-lysine) [Methanosarcina mazei]; Y384F (the mutation increases the aminoacylation activity of the enzyme regardless of the amino acid substrate) [Methanosarcina mazei]
pH optimum: 7.2 (assay at) [Methanosarcina mazei]
Temperature optimum: 37 °C (assay at) [Methanosarcina mazei]
Crystal structure: crystal structures of a catalytic fragment of the enzyme complexed with N3-(tert-butyloxycarbonyl)-L-lysine and an ATP analog and with Nepsilon-allyloxycarbonyl-L-lysine reveals that the enzyme requires an Nepsilon-carbonyl group bearing a substituent with a certain size [Methanosarcina mazei]
Cloning: expression in Escherichia coli [Methanosarcina mazei]
Names used: PylRS [Methanosarcina mazei]; pyrrolysyl-tRNA synthetase [Methanosarcina mazei]

Lacey, V.; Louie, G.; Noel, J.; Wang, L. Expanding the library and substrate diversity of the pyrrolysyl-tRNA synthetase to incorporate unnatural amino acids containing conjugated rings (2013), ChemBioChem, 14, 2100-2105.
Organisms: Methanosarcina mazei
Natural substrates and products: ATP + L-pyrrolysine + tRNAPyl -> AMP + diphosphate + L-pyrrolysyl-tRNAPyl
Cofactors: ATP
Cloning: expressed in HeLa cells
Names used: PylRS; pyrrolysyl-tRNA synthetase

Umehara, T.; Kim, J.; Lee, S.; Guo, L.T.; Söll, D.; Park, H.S. N-Acetyl lysyl-tRNA synthetases evolved by a CcdB-based selection possess N-acetyl lysine specificity in vitro and in vivo (2012), FEBS Lett., 586, 729-733.
Organisms: Methanosarcina mazei, Methanosarcina mazei DSM 3647
Protein: pylS (Q8PWY1) [Methanosarcina mazei, Methanosarcina mazei DSM 3647]
Natural substrates and products: ATP + L-pyrrolysine + tRNAPyl -> AMP + diphosphate + L-pyrrolysyl-tRNAPyl [Methanosarcina mazei, Methanosarcina mazei DSM 3647]
Substrates and products: ATP + L-pyrrolysine + tRNAPyl -> AMP + diphosphate + L-pyrrolysyl-tRNAPyl (while the wild type enzyme has a negligible charging activity for N-acetyl-L-lysine, the mutant enzyme is able to acylate only N-acetyl-L-lysine (not natural amino acids) onto tRNAPyl) [Methanosarcina mazei, Methanosarcina mazei DSM 3647]; ATP + N-acetyl-L-lysine + tRNAPyl -> AMP + diphosphate + N-acetyl-L-lysyl-tRNAPyl (while the wild type enzyme has a negligible charging activity for N-acetyl-L-lysine, the mutant enzyme is able to acylate only N-acetyl-L-lysine (not natural amino acids) onto tRNAPyl) [Methanosarcina mazei, Methanosarcina mazei DSM 3647]
KM: 7.8 mM for N-acetyl-L-lysine (pH and temperature not specified in the publication, mutant enzyme L301M/Y306L/C348S/A315V) [Methanosarcina mazei]; 35.3 mM for N-acetyl-L-lysine (pH and temperature not specified in the publication, mutant enzyme L301M/Y306L/L309A/C348F) [Methanosarcina mazei]
kcat: 0.00731 s-1 for N-acetyl-L-lysine (pH and temperature not specified in the publication, mutant enzyme L301M/Y306L/C348S/A315V) [Methanosarcina mazei]; 0.0323 s-1 for N-acetyl-L-lysine (pH and temperature not specified in the publication, mutant enzyme L301M/Y306L/L309A/C348F) [Methanosarcina mazei]
Variants: L301M/Y306L/C348S/A315V (while the wild type enzyme has a negligible charging activity for N-acetyl lysine, the mutant enzyme is able to acylate only N-acetyl lysine (not natural amino acids) onto tRNAPyl) [Methanosarcina mazei]; L301M/Y306L/L309A/C348F (while the wild type enzyme has a negligible charging activity for N-acetyl lysine, the mutant enzyme is able to acylate only N-acetyl lysine (not natural amino acids) onto tRNAPyl) [Methanosarcina mazei]
Names used: PylRS [Methanosarcina mazei]

Ko, J.H.; Wang, Y.S.; Nakamura, A.; Guo, L.T.; Soell, D.; Umehara, T. Pyrrolysyl-tRNA synthetase variants reveal ancestral aminoacylation function (2013), FEBS Lett., 587, 3243-3248.
Organisms: Escherichia coli
Natural substrates and products: ATP + L-pyrrolysine + tRNAPyl -> AMP + diphosphate + L-pyrrolysyl-tRNAPyl; the wild type enzyme shows no activity with L-phenylalanine
Substrates and products: ATP + L-phenylalanine + tRNAPyl -> AMP + diphosphate + L-phenylalanyl-tRNAPyl (mutant enzymes N346A/C348L, A302L/Y306M/N346S/C348L/Y384L, and A302F/Y306L/N346T/C348F/Y384L use L-phenylalanine as substrate)
Cofactors: ATP
KM: 1-4 mM for L-phenylalanine (mutant enzyme A302L/Y306M/N346S/C348L/Y384L, pH and temperature not specified in the publication); 21 mM for L-phenylalanine (mutant enzyme N346A/C348L, pH and temperature not specified in the publication); 22.8 mM for L-phenylalanine (mutant enzyme A302F/Y306L/N346T/C348F/Y384L, pH and temperature not specified in the publication)
kcat: 0.037 s-1 for L-phenylalanine (mutant enzyme N346A/C348L, pH and temperature not specified in the publication); 0.062 s-1 for L-phenylalanine (mutant enzyme A302L/Y306M/N346S/C348L/Y384L, pH and temperature not specified in the publication); 0.075 s-1 for L-phenylalanine (mutant enzyme A302F/Y306L/N346T/C348F/Y384L, pH and temperature not specified in the publication)
Variants: A302F/Y306L/N346T/C348F/Y384L (the mutant acylates tRNAPyl with L-phenylalanine); A302L/Y306M/N346S/C348L/Y384L (the mutant acylates tRNAPyl with L-phenylalanine); N346A/C348L (the mutant acylates tRNAPyl with L-phenylalanine)
Cloning: expressed in Escherichia coli BL21(DE3) cells
Names used: PylRS; pyrrolysyl-tRNA synthetase

Englert, M.; Moses, S.; Hohn, M.; Ling, J.; ODonoghue, P.; Soell, D. Aminoacylation of tRNA 2'- or 3'-hydroxyl by phosphoseryl- and pyrrolysyl-tRNA synthetases (2013), FEBS Lett., 587, 3360-3364.
Organisms: Desulfitobacterium hafniense, Methanosarcina barkeri
Natural substrates and products: ATP + L-pyrrolysine + tRNAPyl -> AMP + diphosphate + L-pyrrolysyl-tRNAPyl (the enzyme attaches attaches L-pyrrolysine only to tRNA transcripts with a 3'-OH group at A76, whereas no aminoacylation at the 2'-OH group is detected) [Methanosarcina barkeri]; ATP + L-pyrrolysine + tRNAPyl -> AMP + diphosphate + L-pyrrolysyl-tRNAPyl (the enzyme attaches L-pyrrolysine only to tRNA transcripts with a 3'-OH group at A76, whereas no aminoacylation at the 2'-OH group is detected) [Desulfitobacterium hafniense]
Cofactors: ATP [Methanosarcina barkeri, Desulfitobacterium hafniense]
Names used: PylRS [Methanosarcina barkeri, Desulfitobacterium hafniense]; pyrrolysyl-tRNA synthetase [Methanosarcina barkeri, Desulfitobacterium hafniense]

Wang, Y.S.; Fang, X.; Wallace, A.L.; Wu, B.; Liu, W.R. A rationally designed pyrrolysyl-tRNA synthetase mutant with a broad substrate spectrum (2012), J. Am. Chem. Soc., 134, 2950-2953.
Organisms: Escherichia coli
Natural substrates and products: ATP + L-pyrrolysine + tRNAPyl -> AMP + diphosphate + L-pyrrolysyl-tRNAPyl
Substrates and products: ATP + L-pyrrolysine + tRNAPyl -> AMP + diphosphate + L-pyrrolysyl-tRNAPyl
Cofactors: ATP
Variants: N346A/C348A the mutant displays specific recognition toward non-canonical amino acids and has a broad substrate spectrum with specific recognition of L-phenylalanine
Cloning: expressed in Escherichia coli BL21 cells Escherichia coli
Names used: PylRS; pyrrolysyl-tRNA synthetase

Jiang, R.; Krzycki, J.A. PylSn and the homologous N-terminal domain of pyrrolysyl-tRNA synthetase bind the tRNA that is essential for the genetic encoding of pyrrolysine (2012), J. Biol. Chem., 287, 32738-32746.
Organisms: Desulfitobacterium hafniense, Methanosarcina barkeri
Protein: pylS (Q6WRH6) [Methanosarcina barkeri]
Natural substrates and products: ATP + L-pyrrolysine + tRNAPyl -> AMP + diphosphate + L-pyrrolysyl-tRNAPyl [Methanosarcina barkeri, Desulfitobacterium hafniense]
Substrates and products: ATP + L-pyrrolysine + tRNAPyl -> AMP + diphosphate + L-pyrrolysyl-tRNAPyl (the N-terminal region of PylS influences complex formation with tRNAPyl) [Methanosarcina barkeri]
Cofactors: ATP [Methanosarcina barkeri, Desulfitobacterium hafniense]
KM: 0.044 mM for L-pyrrolysine (wild type enzyme, at 37°C in 50 mM KCl, 10 mM MgCl2, 5 mM ATP, and 5 mM dithiothreitol in 10 mM HEPES buffer, pH 7.2) [Methanosarcina barkeri, Desulfitobacterium hafniense]
kcat: 0.1 s-1 for L-pyrrolysine (wild type enzyme, at 37°C in 50 mM KCl, 10 mM MgCl2, 5 mM ATP, and 5 mM dithiothreitol in 10 mM HEPES buffer, pH 7.2) [Methanosarcina barkeri]; 0.325 s-1 for L-pyrrolysine (wild type enzyme, at 37°C in 50 mM KCl, 10 mM MgCl2, 5 mM ATP, and 5 mM dithiothreitol in 10 mM HEPES buffer, pH 7.2) [Methanosarcina barkeri, Desulfitobacterium hafniense]
Variants: truncation of the N-terminal region of PylS (DELTA92PylS) eliminates detectable tRNAPyl binding, but not catalytic activity [Methanosarcina barkeri]
Cloning: expressed in Escherichia coli BL21(DE3) cells [Methanosarcina barkeri, Desulfitobacterium hafniense]
Purification: nickel-activated HiTrap column chromatography [Methanosarcina barkeri, Desulfitobacterium hafniense]
Names used: PylRS [Methanosarcina barkeri, Desulfitobacterium hafniense]; PylS [Methanosarcina barkeri, Desulfitobacterium hafniense]; PylSn [Methanosarcina barkeri]; pyrrolysyl-tRNA synthetase [Methanosarcina barkeri, Desulfitobacterium hafniense]

Li, W.T.; Mahapatra, A.; Longstaff, D.G.; Bechtel, J.; Zhao, G.; Kang, P.T.; Chan, M.K.; Krzycki, J.A. Specificity of pyrrolysyl-tRNA synthetase for pyrrolysine and pyrrolysine analogs. (2009), J. Mol. Biol., 385, 1156-1164.
Organisms: Methanosarcina barkeri
Substrates and products: ATP + 2-amino-6-((R)-tetrahydrofuran-2-carboxamido)hexanoic acid + tRNAPyl -> AMP + diphosphate + 2-amino-6-((R)-tetrahydrofuran-2-carboxamido)hexanoyl-tRNAPyl (catalytic efficiency (kcat/Km) is 9% of the catalytic efficiency for L-pyrrolysine); ATP + 2-amino-6-(cyclopentanecarboxamido)hexanoic acid + tRNAPyl -> AMP + diphosphate + 2-amino-6-(cyclopentanecarboxamido)hexanoyl-tRNAPyl (catalytic efficiency (kcat/Km) is 0.3% of the catalytic efficiency for L-pyrrolysine); ATP + L-pyrrolysine + tRNAPyl -> AMP + diphosphate + L-pyrrolysyl-tRNAPyl; ATP + Nepsilon-cyclopentyloxycarbonyl-L-lysine + tRNAPyl -> AMP + diphosphate + Nepsilon-cyclopentyloxycarbonyl-L-lysyl-tRNAPyl (catalytic efficiency (kcat/Km) is 1.8% of the catalytic efficiency for L-pyrrolysine)
KM: 0.055 mM for L-pyrrolysine (pH 7.2, 37°C); 0.39 mM for 2-amino-6-((R)-tetrahydrofuran-2-carboxamido)hexanoic acid (pH 7.2, 37°C); 0.55 mM for Nepsilon-cyclopentyloxycarbonyl-L-lysine (pH 7.2, 37°C); 5.6 mM for 2-amino-6-(cyclopentanecarboxamido)hexanoic acid (pH 7.2, 37°C)
kcat: 0.015 s-1 for Nepsilon-cyclopentyloxycarbonyl-L-lysine (pH 7.2, 37°C); 0.04 s-1 for 2-amino-6-(cyclopentanecarboxamido)hexanoic acid (pH 7.2, 37°C); 0.062 s-1 for 2-amino-6-((R)-tetrahydrofuran-2-carboxamido)hexanoic acid (pH 7.2, 37°C); 0.105 s-1 for L-pyrrolysine (pH 7.2, 37°C)
kcat/KM: 0.0071 mM-1 s-1 for 2-amino-6-(cyclopentanecarboxamido)hexanoic acid (pH 7.2, 37°C); 0.027 mM-1 s-1 for Nepsilon-cyclopentyloxycarbonyl-L-lysine (pH 7.2, 37°C); 0.16 mM-1 s-1 for 2-amino-6-((R)-tetrahydrofuran-2-carboxamido)hexanoic acid (pH 7.2, 37°C); 1.9 mM-1 s-1 for L-pyrrolysine (pH 7.2, 37°C)
pH optimum: 7.2 (assay at)
Temperature optimum: 37 °C (assay at)
Names used: PylS; pyrrolysyl-tRNA synthetase

Kobayashi, T.; Yanagisawa, T.; Sakamoto, K.; Yokoyama, S. Recognition of non-alpha-amino substrates by pyrrolysyl-tRNA synthetase (2009), J. Mol. Biol., 385, 1352-1360.
Organisms: Methanosarcina mazei
Natural substrates and products: ATP + L-pyrrolysine + tRNAPyl -> AMP + diphosphate + L-pyrrolysyl-tRNAPyl
Substrates and products: ATP + L-pyrrolysine + tRNAPyl -> AMP + diphosphate + L-pyrrolysyl-tRNAPyl (the wild type enzyme recognizes the natural lysine derivative as well as many lysine analogs, including Nepsilon-(tert-butoxycarbonyl)-L-lysine (Boc-lysine), with diverse side chain sizes and structures)
Crystal structure: the crystal structures of the enzyme reveals that it has a unique, large pocket for amino acid binding
Cloning: expression in Escherichia coli
Application: molecular biology (the pyrrolysyl-tRNA synthetase/tRNAPyl suppression system can be used for the in vitro synthesis of peptides with nonnatural backbones)
Names used: PylRS; pyrrolysyl-tRNA synthetase

Wan, W.; Tharp, J.M.; Liu, W.R. Pyrrolysyl-tRNA synthetase an ordinary enzyme but an outstanding genetic code expansion tool (2014), Biochim. Biophys. Acta, 1844, 1059-1070 .
Organisms: Methanosarcina barkeri, Methanosarcina mazei, Methanosarcina mazei ATCC BAA-159 / DSM 3647 / Goe1 / Go1 / JCM 11833 / OCM 88
Protein: pylS (Q6WRH6) [Methanosarcina barkeri]; pylS (Q8PWY1) [Methanosarcina mazei, Methanosarcina mazei ATCC BAA-159 / DSM 3647 / Goe1 / Go1 / JCM 11833 / OCM 88]
Natural substrates and products: ATP + L-pyrrolysine + tRNAPyl -> AMP + diphosphate + L-pyrrolysyl-tRNAPyl [Methanosarcina mazei, Methanosarcina barkeri, Methanosarcina mazei ATCC BAA-159 / DSM 3647 / Goe1 / Go1 / JCM 11833 / OCM 88]; unlike most aminoacyl-tRNA synthetases, PylRS displays high substrate side chain promiscuity, low selectivity toward its substrate alpha-amine, and low selectivity toward the anticodon of tRNAPyl, overview. PylRS shows low selectivity toward the tRNA anticodon and low selectivity toward the Pyl alpha-amine [Methanosarcina mazei, Methanosarcina barkeri, Methanosarcina mazei ATCC BAA-159 / DSM 3647 / Goe1 / Go1 / JCM 11833 / OCM 88]
Substrates and products: the recombinant pylS gene product charges tRNAPyl with Pyl, but the recombinant pylS gene product also succeeds in ligating [14C]Lys to tRNA. A mRNA secondary structure is definitely not necessary for the incorporation of Pyl at an amber codon. The binding of the side chain pyrroline of Pyl to the PylRS active site involves essentially van der Waals interactions. Replacing the side chain pyrroline with a similar size chemical component with a hydrophobic nature might retain the PylRS activity to aminoacylate tRNAPyl. PylRS weakly recognizes three non-canonical amino acids and mediates their incorporation into proteins at an amber codon in coordination with tRNAPyl, allowing the synthesis of proteins with site-specific lysine propionylation, butylation, and crotonylation [Methanosarcina barkeri]; the structure of Methanosarcina mazei PylRS catalytic core reveals a deep hydrophobic pocket for the binding of Pyl. Residues A302, L305, Y306, L309, N346, C348, and W417 form a bulky cavity for the binding of the side chain (4R,5R)-4-methyl-pyrroline-5-caboxylate of Pyl. The Pyl side chain also forms two hydrogen bonds at the PylRS active site, with one involving the side chain amide nitrogen of N346 and the Pyl side chain amide oxygen and the other involving the pyrroline nitrogen and the phenolic oxygen of Y384. Residue Y384 is at a flexible loop region that is random in the absence of Pyl but serves as a cap for the binding of Pyl to the active site. PylRS displays remarkably high tolerance toward variations of the substrate side chain, especially when a variation is at the pyrroline region. PylRS recognizes desmethyl-Pyl and is able to direct its incorporation at amber codon when in coordination with tRNAPyl. The binding of the side chain pyrroline of Pyl to the PylRS active site involves essentially van der Waals interactions. Replacing the side chain pyrroline with a similar size chemical component with a hydrophobic nature might retain the PylRS activity to aminoacylate tRNAPyl [Methanosarcina mazei, Methanosarcina mazei ATCC BAA-159 / DSM 3647 / Goe1 / Go1 / JCM 11833 / OCM 88]
Cofactors: ATP [Methanosarcina mazei, Methanosarcina barkeri]
Metals and ions: Mg2+ (required) [Methanosarcina mazei, Methanosarcina barkeri]
Function: evolution (sequence alignment indicated that full-length PylRS contains a C-terminal class II AARS catalytic core and an N-terminal domain that apparently does not share sequence homology with any structurally known protein domains. The three dimensional organization of the PylRS catalytic core resembles that of other synthetases from the Class II AARS family) [Methanosarcina mazei, Methanosarcina barkeri]; along with its special CUA anticodon for the recognition of amber codon, the pylT transcript, tRNAPyl, has a distinct anticodon stem of six base pairs instead of five base pairs as observed in most tRNAs, a single base between D and anticodon stems, a single base between D and acceptor stems, and a three-base small variable arm [Methanosarcina mazei, Methanosarcina barkeri]; physiological function (the genetic incorporation of the 22nd proteinogenic amino acid, pyrolysine (Pyl) at amber codon is achieved by the action of pyrrolysyl-tRNA synthetase (PylRS) together with its cognate tRNAPyl) [Methanosarcina mazei]; physiological function (the genetic incorporation of the 22nd proteinogenic amino acid, pyrolysine (Pyl) at amber codon is achieved by the action of pyrrolysyl-tRNA synthetase (PylRS) together with its cognate tRNAPyl. When D-ornithine is provided in the growth medium, the clustered genes of pylT, pylS, pylC, and pylD were able to mediate amber suppression, pylC and pylD gene products are able to synthesize desmethyl-Pyl from D-ornithine and lysine and that PylRS tolerates alternative substrates) [Methanosarcina barkeri]
Variants: engineering of mutants that display higher activities for their genetic incorporation than the wild-type PylRS and increased specificities, overview [Methanosarcina mazei, Methanosarcina barkeri]
Subunits: dimer (the PylRS catalytic core resembles that of other synthetases from the Class II AARS family. It has a typical beta-sheet core surrounded by several helices, forming a Rossmann fold for the binding of ATP. Like most other class II aminoacyl-tRNA synthetases, PylRS also forms an obligate dimer. Each subunit has an active site) [Methanosarcina mazei, Methanosarcina barkeri]
Crystal structure: apo-PylRS and PylRS complexes with different ligands, X-ray diffraction structure determination and analysis [Methanosarcina mazei]; efforts to crystalize full-length PylRS are not successful due to the low solubility of the protein. The N-terminal domain is highly insoluble and aggregates full-length PylRS. But using the truncated C-terminal catalytic core of PylRS from Methanosarcina mazei, apo-PylRS and PylRS complexes with different ligands are successfully determined [Methanosarcina barkeri]
Cloning: gene pylS, encoded in the pyl gene cluster [Methanosarcina mazei]; gene pylS, encoded in the pyl gene cluster, DNA and amino acid sequence analysis, recombinant expression in Escherichia coli, the pyl gene cluster codes all necessary enzymes for the biosynthesis of Pyl from Escherichia coli metabolites [Methanosarcina barkeri]
Application: molecular biology (PylRS as aminoacyl-tRNA synthetase allows the Pyl incorporation machinery to be easily engineered for the genetic incorporation of more than 100 non-canonical amino acids (NCAAs) or alpha-hydroxy acids into proteins at amber codon and the reassignment of other codons such as ochre UAA, opal UGA, and four-base AGGA codons to code NCAAs) [Methanosarcina barkeri]
Names used: PylRS [Methanosarcina mazei, Methanosarcina barkeri]; PylS [Methanosarcina mazei, Methanosarcina barkeri]; pyrrolysyl-tRNA synthetase [Methanosarcina mazei, Methanosarcina barkeri]

Uyeda, A.; Watanabe, T.; Kato, Y.; Watanabe, H.; Yomo, T.; Hohsaka, T.; Matsuura, T. Liposome-based in vitro evolution of aminoacyl-tRNA synthetase for enhanced pyrrolysine derivative incorporation (2015), ChemBioChem, 16, 1797-1802 .
Organisms: Methanosarcina sp.
Substrates and products: Methanosarcina species pyrrolysyl-tRNA synthetase (PylRS) attaches Pyl to its cognate amber suppressor tRNA. The introduction of two mutations (Y384F and Y306A) into PylRS generates a mutant, designated LysZ-RS, that is able to attach N-benzyloxycarbonyl-L-lysine (LysZ) to its cognate tRNA
Variants: liposome-based in vitro compartmentalization (IVC) for LysZRS evolution, directed evolution of LysZ-RS, overview; Y384F/Y306A (site-directed mutagenesis, the mutant can also incorporate L-lysine derivatives N-benzyloxycarbonyl-L-lysines, i.e. LysZ)
Cloning: recombinant expression of GFP-tagged mutant enzymes
Names used: LysZ-RS; PylRS; pyrrolysyl-tRNA synthetase

Serfling, R.; Lorenz, C.; Etzel, M.; Schicht, G.; Boettke, T.; Moerl, M.; Coin, I. Designer tRNAs for efficient incorporation of non-canonical amino acids by the pyrrolysine system in mammalian cells (2018), Nucleic Acids Res., 46, 1-10 .
Organisms: Methanosarcina barkeri
Protein: pylS (Q6WRH6)
Natural substrates and products: ATP + L-pyrrolysine + tRNAPyl -> AMP + diphosphate + L-pyrrolysyl-tRNAPyl
Substrates and products: the archaeal tRNAPyl features a secondary structure that significantly diverges from that of canonical tRNAs
Cofactors: ATP
Metals and ions: Mg2+ (required)
Variants: Y349F (the pyrrolysyl-tRNA synthetase/tRNAPyl pair is the most versatile and widespread system for the incorporation of non-canonical amino acids (ncAAs) into proteins in mammalian cells. Low yields of ncAA incorporation severely limit its applicability to relevant biological targets. Generation of two tRNAPyl variants that significantly boost the performance of the pyrrolysine system. Compared to the original tRNAPyl, the engineered tRNAs feature a canonical hinge between D- and T-loop, show higher intracellular concentrations and bear partially distinct post-transcriptional modifications. They allow efficient ncAA incorporation into a G-protein coupled receptor (GPCR) and simultaneous ncAA incorporation at two GPCR sites. Different combinations of recognition motifs for PylRS are introduced into Bos taurus mt-tRNASerCUA. Bicistronic plasmids are generated combining each tRNA with the PylRS from Methanosarcina barkeri, which bears the mutation Y349F for enhanced activity (PylRSF). In the presence of the PylRS substrate Lys(Boc), four tRNAs in the M series and five in the C series yield higher amber suppression compared to the tRNAPyl, whereas the other tRNAs show either lower efficiency or no amber suppression at all, overview)
Names used: PylRS; pyrrolysyl-tRNA synthetase